# modulator of FtsH protease
KEGG ortholog K19416
Symbol: yccA

Functional classification
* KEGG Orthology (KO) > Brite Hierarchies > Protein families: signaling and cellular processes > Transporters
* Transporters > Other transporters > Pores ion channels

Genes in model organisms
* Escherichia coli K-12 MG1655: yccA
* Pseudomonas aeruginosa PAO1: PA2604

Cross-references
* COG: COG0670
* TC: 1.A.14.2.1

References
* Kihara A et al. Different pathways for protein degradation by the FtsH/HflKC membrane-embedded protease complex: an implication from the interference by a mutant form of a new substrate protein, YccA. J Mol Biol 279:175-88 (1998) PMID:9636708
